BglR regulon
Thermotoga petrophila RKU-1, RegPrecise 3

Biological process: Beta-glucosides utilization
Effector: Cellobiose
Regulator family: ROK
Regulator locus tag: Tpet_0891
Regulog: BglR - Thermotogales
Regulator type: Transcription factor
Regulation mode: repressor
Size: 9 genes in 1 operons
Method: comparative genomics reconstruction; positions are relative to the first gene's start codon

Regulated operons:
- bglR-bglE-bglF-bglG-bglK-bglL-TM0026-bglB-lamA. Site: AATtTCTTTCTGAGgAAGATAga at 29 (score 6.8). Genes: bglR (Tpet_0891): Cellobiose-responsive regulator of beta-glucosides utilization, ROK family; bglE (Tpet_0892): Beta-glucoside ABC transport system, sugar-binding protein; bglF (Tpet_0893): Beta-glucoside ABC transport system, permease protein 1; bglG (Tpet_0894): Beta-glucoside ABC transport system, permease protein 2; bglK (Tpet_0895): Beta-glucoside ABC transport system, ATP-binding protein 1; bglL (Tpet_0896): Beta-glucoside ABC transport system, ATP-binding protein 2; TM0026 (Tpet_0897): Hypothetical protein TM0026, BglR regulon; bglB (Tpet_0898): Beta-glucosidase (EC 3.2.1.21); lamA (Tpet_0899): Laminarinase (EC 3.2.1.39).
